An enzyme

## Reaction
* ATP + L-isoleucine + tRNAIle = AMP + diphosphate + L-isoleucyl-tRNAIle

## Reactions in KEGG
* ATP + L-Isoleucine + tRNA(Ile) <=> AMP + Diphosphate + L-Isoleucyl-tRNA(Ile) (R03656)

## Substrates
* ATP; L-isoleucine; tRNA(Ile)

## Products
* AMP; diphosphate; L-isoleucyl-tRNA(Ile)

## Pathways
* Aminoacyl-tRNA biosynthesis (map00970)

This enzyme is isoleucine---tRNA ligase.
EC 6.1.1.5
Class: Ligases > Forming carbon-oxygen bonds > Ligases forming aminoacyl-tRNA and related compounds
Systematic name: L-isoleucine:tRNAIle ligase (AMP-forming)
Also called: isoleucyl-tRNA synthetase; isoleucyl-transfer ribonucleate synthetase; isoleucyl-transfer RNA synthetase; isoleucine-transfer RNA ligase; isoleucine-tRNA synthetase; isoleucine translase

## Orthologs
* isoleucyl-tRNA synthetase (IARS, ileS, K01870): human IARS1, IARS2; budding yeast ILS1, ISM1; Arabidopsis AT4G10320, OVA2; E. coli ileS

## History
* EC 6.1.1.5 created 1961
